MNXR175337: CAIE-RXN.c

Reaction: carnitine metabolism cofactor = carnitine metabolism pre-cofactor
Not balanced or not checked.
Compounds:
- carnitine metabolism cofactor (MNXM497002; seedM:cpd22514)
- carnitine metabolism pre-cofactor (MNXM497003; seedM:cpd22515)

The same reaction in each source database:
- ModelSEED rxn19248 (CAIE-RXN.c): carnitine metabolism pre-cofactor = carnitine metabolism cofactor
